# Cyp4a12b (Cytochrome P450 4A12B, A2A974), Mus musculus

Lipid metabolism enzyme curated in SwissLipids (SLP:000000506). Curated reactions: 9.

- (5Z,8Z,11Z,14Z)-eicosatetraenoate + O2 + reduced-[NADPH--hemoprotein reductase] => 18-hydroxy-(5Z,8Z,11Z,14Z)-eicosatetraenoate + H2O + oxidized-[NADPH--hemoprotein reductase] + H+ [RHEA:39812]
- O2 + (5Z,8Z,11Z,14Z)-eicosatetraenoate + reduced-[NADPH--hemoprotein reductase] => 19-hydroxy-(5Z,8Z,11Z,14Z)-eicosatetraenoate + H2O + H+ + oxidized-[NADPH--hemoprotein reductase] [RHEA:39760]
- O2 + (5Z,8Z,11Z,14Z)-eicosatetraenoate + reduced-[NADPH--hemoprotein reductase] => H2O + 20-hydroxy-(5Z,8Z,11Z,14Z)-eicosatetraenoate + H+ + oxidized-[NADPH--hemoprotein reductase] [RHEA:39756]
- dodecanoate + O2 + reduced-[NADPH--hemoprotein reductase] => 11-hydroxydodecanoate + H2O + oxidized-[NADPH--hemoprotein reductase] + H+ [RHEA:39752]
- dodecanoate + O2 + reduced [NADPH—hemoprotein reductase] => 12-hydroxydodecanate + H+ + H2O + oxidized [NADPH—hemoprotein reductase] [RHEA:38948]
- (5Z,8Z,11Z,14Z,17Z)-eicosapentaenoate + O2 + reduced-[NADPH--hemoprotein reductase] => 19-hydroxy-(5Z,8Z,11Z,14Z,17Z)-eicosapentaenoate + H2O + H+ + oxidized-[NADPH--hemoprotein reductase] [RHEA:39788]
- O2 + (5Z,8Z,11Z,14Z,17Z)-eicosapentaenoate + reduced-[NADPH--hemoprotein reductase] => H2O + oxidized-[NADPH--hemoprotein reductase] + 20-hydroxy-(5Z,8Z,11Z,14Z,17Z)-eicosapentaenoate + H+ [RHEA:39792]
- (5Z,8Z,11Z,14Z,17Z)-eicosapentaenoate + O2 + reduced-[NADPH--hemoprotein reductase] => (17R,18S)-epoxy-(5Z,8Z,11Z,14Z)-eicosatetraenoate + H2O + H+ + oxidized-[NADPH--hemoprotein reductase] [RHEA:39780]
- (5Z,8Z,11Z,14Z,17Z)-eicosapentaenoate + O2 + reduced [NADPH—hemoprotein reductase] => (17S,18R)-epoxy-(5Z,8Z,11Z,14Z)-eicosatetraenoate + H2O + H+ + oxidized [NADPH—hemoprotein reductase] [RHEA:39784]